Pathway: N(7)-methylguanine-tRNA biosynthesis
Organism: Streptococcus gordonii (strain Challis / ATCC 35105 / BCRC 15272 / CH1 / DL1 / V288)

Class: tRNA modification

Member: tRNA (guanine-N(7)-)-methyltransferase, gene trmB (SGO_0541), UniProt A8AVP7, EC 2.1.1.33
  guanosine(46) in tRNA + S-adenosyl-L-methionine = N(7)-methylguanosine(46) in tRNA + S-adenosyl-L-homocysteine [RHEA:42708]
  Evidence for the pathway: by sequence model
